L-tryptophan degradation via kynurenine pathway in Burkholderia orbicola (strain AU 1054)

Class: Amino-acid degradation

Sub-pathway: L-kynurenine from L-tryptophan
Step 1 of 2: Tryptophan 2,3-dioxygenase, gene kynA (Bcen_1968), UniProt Q1BU34, EC 1.13.11.11
  L-tryptophan + O2 = N-formyl-L-kynurenine [RHEA:24536]
  Cofactors: heme
  Function: Heme-dependent dioxygenase that catalyzes the oxidative cleavage of the L-tryptophan (L-Trp) pyrrole ring and converts L-tryptophan to N-formyl-L-kynurenine. Catalyzes the oxidative cleavage of the indole moiety.
  Evidence for the pathway: by sequence model
Step 2 of 2: Kynurenine formamidase, gene kynB (Bcen_1966), UniProt Q1BU36, EC 3.5.1.9
  N-formyl-L-kynurenine + H2O = L-kynurenine + formate + H(+) [RHEA:13009]
  Cofactors: Zn(2+)
  Function: Catalyzes the hydrolysis of N-formyl-L-kynurenine to L-kynurenine, the second step in the kynurenine pathway of tryptophan degradation.
  Evidence for the pathway: by sequence model
